# References for The Fusobacterial Outer Membrane Porin (FomP) Family (TC 1.B.32)

Anbazhagan, V., N. Vijay, J.H. Kleinschmidt, and D. Marsh. (2008). Protein-lipid interactions with Fusobacterium nucleatum major outer membrane protein FomA: spin-label EPR and polarized infrared spectroscopy. Biochemistry 47: 8414-8423.
Kattner, C., S. Pfennig, P. Massari, and M. Tanabe. (2015). One-step purification and porin transport activity of the major outer membrane proteins P2 from Haemophilus influenzae, FomA from Fusobacterium nucleatum and PorB from Neisseria meningitidis. Appl Biochem Biotechnol 175: 2907-2915.
Kleinschmidt, J.H. (2006). Folding kinetics of the outer membrane proteins OmpA and FomA into phospholipid bilayers. Chem Phys Lipids 141: 30-47.
Kleivdal, H., P. Puntervoll, and H.B. Jensen. (2001). Topological investigation of the FomA porin from Fusobacterium nucleatum and identification of the constriction loop L6. Microbiology 147: 1059-1067.
Kleivdal, H., R. Benz, and H.B. Jensen. (1995). The Fusobacterium nucleatum major outer-membrane protein (FomA) forms trimeric, water-filled channels in lipid bilayer membranes. Eur J Biochem 233: 310-316.
Pszon-Bartosz, K., J.S. Hansen, K.B. Stibius, J.S. Groth, J. Emnéus, O. Geschke, and C. Hélix-Nielsen. (2011). Assessing the efficacy of vesicle fusion with planar membrane arrays using a mitochondrial porin as reporter. Biochem. Biophys. Res. Commun. 406: 96-100.
Puntervoll, P., H. Kleivdal, K. Ole Dahl, W. Bitter, J. Tommassen, and H.B. Jensen. (2000). The Fusobacterium nucleatum porin FomA possesses the general topology of the non-specific porins. Microbiology 146: 1437-1445.
Puntervoll, P., M. Ruud, L.J. Bruseth, H. Kleivdal, B.T. Høgh, R. Benz, and H.B. Jensen. (2002). Structural characterization of the fusobacterial non-specific porin FomA suggests a 14-stranded topology, unlike the classical porins. Microbiology 148: 3395-3403.